Glycerol degradation via glycerol kinase pathway in Clostridium botulinum (strain Langeland / NCTC 10281 / Type F)

Class: Polyol metabolism

Sub-pathway: sn-glycerol 3-phosphate from glycerol
Step 1 of 1: Glycerol kinase, gene glpK (CLI_2834), UniProt A7GH02, EC 2.7.1.30
  glycerol + ATP = sn-glycerol 3-phosphate + ADP + H(+) [RHEA:21644]
  Regulation: Activated by phosphorylation and inhibited by fructose 1,6-bisphosphate (FBP).
  Function: Key enzyme in the regulation of glycerol uptake and metabolism. Catalyzes the phosphorylation of glycerol to yield sn-glycerol 3-phosphate.
  Evidence for the pathway: by sequence model
